Organism: Acinetobacter baylyi (strain ATCC 33305 / BD413 / ADP1)

Sub-pathway: chorismate from D-erythrose 4-phosphate and phosphoenolpyruvate
Step 2 of 7: 3-dehydroquinate synthase, gene aroB (ACIAD3353), UniProt Q6F7E5, EC 4.2.3.4
  7-phospho-2-dehydro-3-deoxy-D-arabino-heptonate = 3-dehydroquinate + phosphate [RHEA:21968]
  Cofactors: Co(2+), Zn(2+), NAD(+)
  Location: Cytoplasm
  Function: Catalyzes the conversion of 3-deoxy-D-arabino-heptulosonate 7-phosphate (DAHP) to dehydroquinate (DHQ).
  Evidence for the pathway: by sequence model
Step 3 of 7: 3-dehydroquinate dehydratase, gene aroQ (ACIAD1738), UniProt Q6FBI3, EC 4.2.1.10
  3-dehydroquinate = 3-dehydroshikimate + H2O [RHEA:21096]
  Evidence for the pathway: by sequence model
Step 4 of 7: Shikimate dehydrogenase (NADP(+)), gene aroE (ACIAD0418), UniProt Q6FEZ7, EC 1.1.1.25
  shikimate + NADP(+) = 3-dehydroshikimate + NADPH + H(+) [RHEA:17737]
  Evidence for the pathway: by sequence model
Step 5 of 7: Shikimate kinase, gene aroK (ACIAD3354), UniProt Q6F7E4, EC 2.7.1.71
  shikimate + ATP = 3-phosphoshikimate + ADP + H(+) [RHEA:13121]
  Cofactors: Mg(2+)
  Location: Cytoplasm
  Evidence for the pathway: by sequence model
Step 7 of 7: Chorismate synthase, gene aroC (ACIAD2028), UniProt Q6FAR2, EC 4.2.3.5
  5-O-(1-carboxyvinyl)-3-phosphoshikimate = chorismate + phosphate [RHEA:21020]
  Cofactors: FMNH2
  Evidence for the pathway: by sequence model

Pathway: chorismate biosynthesis (metabolic intermediate biosynthesis) in Acinetobacter baylyi (strain ATCC 33305 / BD413 / ADP1).
